Organism: Fervidobacterium nodosum (strain ATCC 35602 / DSM 5306 / Rt17-B1)

Sub-pathway: (S)-lactate from pyruvate
Step 1 of 1: L-lactate dehydrogenase, gene ldh (Fnod_1175), UniProt A7HM89, EC 1.1.1.27
  (S)-lactate + NAD(+) = pyruvate + NADH + H(+) [RHEA:23444]
  Regulation: Allosterically activated by fructose 1,6-bisphosphate (FBP).
  Location: Cytoplasm
  Evidence for the pathway: by sequence model

Pathway: pyruvate fermentation to lactate (fermentation) in Fervidobacterium nodosum (strain ATCC 35602 / DSM 5306 / Rt17-B1).
